Complex: STIM1-TRPV4 complex
Species: Homo sapiens
Database: CORUM
Functions: regulation of calcium ion transport
Cell line: HEK-293 cells
Purification: coimmunoprecipitation; pull down
Reference: PMID 25972993

Subunits (2):
- TRPV4 (transient receptor potential cation channel subfamily V member 4): Transient receptor potential cation channel subfamily V member 4
- STIM1 (stromal interaction molecule 1): Stromal interaction molecule 1
